Pathways for dNTP biosynthesis in E
Mutational consequences of dNTP pool imbalances in E. coli. Roel M. Schaaper, et al. DNA Repair (Amst). ;12(1):73-79. PMC3534869, F1

Pathways for dNTP biosynthesis in E. coli. RNR = ribonucleotide reductase, Ndk = Nucleoside diphosphate kinase, Dcd = dCTP deaminase, Dut = dUTPase, ThyA = Thymidylate synthase, Tmk = dTMP kinase. The pathway in parentheses along with the stippled paths indicates the minor pathway (~ 20%) for dUMP (and dTTP) synthesis. The major pathway for dTTP synthesis is via dCTP and dCTP deaminase.

Candidate Homo sapiens genes, from OCR of the figure and alias matching: CMPK2, DCD, NR2E3, SLC25A1, TTPA, UEVLD, CUX1, NPPA, MATN1, WDTC1, APRT, MFAP1, DUT, NT5C2
